# reduced-riboflavin:NADP+ oxidoreductase
KEGG reaction R05707

## Equation
Reduced riboflavin + NADP+ <=> Riboflavin + NADPH + H+

## Compounds
NADPH (C00005, C21H30N7O17P3)
NADP+ (C00006, C21H29N7O17P3)
H+ (C00080, H)
Riboflavin (C00255, C17H20N4O6)
Reduced riboflavin (C01007, C17H22N4O6)

## Substrate-product pairs
NADPH / NADP+ (RC00001)
Riboflavin / Reduced riboflavin (RC00126)

## Pathways
Riboflavin metabolism (map00740)
Metabolic pathways (map01100)

## Enzymes
1.6.99.1 NADPH dehydrogenase (EC 1.5.1.30)
riboflavin reductase [NAD(P)H] (EC 1.5.1.41)

## Orthologs
NAD(P)H-flavin reductase (fre, ubiB, K05368): E. coli fre
biliverdin reductase / flavin reductase (BLVRB, K05901): human BLVRB

## Cross-references
RHEA: 19380
